A KEGG ortholog group

Reactions catalysed
* beta-1,2-Mannotriose + H2O <=> beta-1,2-Mannobiose + alpha-D-Mannose (R11544)

Functional classification
* KEGG Orthology (KO) > Not Included in Pathway or Brite > Unclassified: metabolism > Enzymes with EC numbers
* Enzymes > 3. Hydrolases > 3.2  Glycosylases > 3.2.1  Glycosidases, i.e. enzymes that hydrolyse O- and S-glycosyl compounds > 3.2.1.197  this ortholog

Name of this ortholog: beta-1,2-mannosidase
KEGG ortholog K21065
EC: 3.2.1.197

References
* Cuskin F et al. The GH130 Family of Mannoside Phosphorylases Contains Glycoside Hydrolases That Target beta-1,2-Mannosidic Linkages in Candida Mannan. J Biol Chem 290:25023-33 (2015) PMID:26286752
* Nihira T et al. An inverting beta-1,2-mannosidase belonging to glycoside hydrolase family 130 from Dyadobacter fermentans. FEBS Lett 589:3604-10 (2015) PMID:26476324
